One subsystem of OptFlux repository model iAL1006, a genome-scale metabolic model of an organism that the file does not name: 10 reactions and 8 genes.

1. sulfur dioxygenase, EC 1.13.11.18
   H2O_H2O + O2_O2 + sulfur_S <-> sulfite_H2O3S  (cytosol)
   Genes: Pc13g05900

2. sulfite:oxygen oxidoreductase, EC 1.8.3.1
   H2O_H2O + O2_O2 + sulfite_H2O3S -> sulfate_H2O4S + H2O2_H2O2  (cytosol)

3. ADP:sulfate adenylyltransferase, EC 2.7.7.5
   phosphate_H3O4P + 5'-adenylyl sulfate_C10H14N5O10PS <-> sulfate_H2O4S + ADP_C10H15N5O10P2  (cytosol)
   Genes: Pc20g10400

4. ATP:sulfate adenylyltransferase, EC 2.7.7.4
   sulfate_H2O4S + ATP_C10H16N5O13P3 -> 5'-adenylyl sulfate_C10H14N5O10PS + diphosphate_H4O7P2  (cytosol)
   Genes: Pc20g07710

5. ATP:adenylylsulfate 3'-phosphotransferase, EC 2.7.1.25
   5'-adenylyl sulfate_C10H14N5O10PS + ATP_C10H16N5O13P3 -> 3'-phospho-5'-adenylyl sulfate_C10H15N5O13P2S + ADP_C10H15N5O10P2  (cytosol)
   Genes: Pc13g08270

6. 3'-phosphoadenylyl-sulfate:choline sulfotransferase, EC 2.8.2.6
   3'-phospho-5'-adenylyl sulfate_C10H15N5O13P2S + choline_C5H14NO <-> choline sulfate_C5H13NO4S + adenosine 3',5'-bisphosphate_C10H15N5O10P2  (cytosol)

7. choline sulfate sulfohydrolase, EC 3.1.6.6
   H2O_H2O + choline sulfate_C5H13NO4S -> sulfate_H2O4S + choline_C5H14NO  (cytosol)
   Genes: Pc22g01020

8. adenosine 3',5'-bisphosphate 3'-phosphohydrolase, EC 3.1.3.7
   H2O_H2O + adenosine 3',5'-bisphosphate_C10H15N5O10P2 -> AMP_C10H14N5O7P + phosphate_H3O4P  (cytosol)
   Genes: Pc12g08170

9. adenosine 3',5'-bisphosphate,sulfite:oxidized-thioredoxin oxidoreductase (3'-phosphoadenosine-5'-phosphosulfate -forming), EC 1.8.4.8
   3'-phospho-5'-adenylyl sulfate_C10H15N5O13P2S + thioredoxin dithiol_C6H9NO2S2R2 -> sulfite_H2O3S + thioredoxin disulfide_C6H7NO2S2R2 + adenosine 3',5'-bisphosphate_C10H15N5O10P2  (cytosol)
   Genes: Pc20g03220

10. hydrogen-sulfide:NADP+ oxidoreductase, EC 1.8.1.2
   sulfite_H2O3S + 3 NADPH_C21H30N7O17P3 -> 3 H2O_H2O + H2S_H2S + 3 NADP(+)_C21H28N7O17P3  (cytosol)
   Genes: Pc21g02880

Subsystem: Sulfur metabolism